Type: protein
Organism: Homo sapiens

Curated causal relations that act on it:
- STK33 (Serine/threonine-protein kinase 33) stabilizes [this protein] by phosphorylation.
  Evidence (PMID 37146716; in vitro): Differential phosphoproteomic analysis and in vitro kinase assay identified novel phosphorylation substrates of STK33, fibrous sheath components [this protein] and AKAP4, whose expression levels decreased in testis after deletion of Stk33.

Regulated entity: AKAP3
Identifier: O75969
Protein name: A-kinase anchor protein 3